arabinan degradation locus of Caldanaerobius polysaccharolyticus (PUL0309)
============================================================

Experimentally studied polysaccharide utilization locus (dbCAN-PUL).
Substrate: arabinan
Direction: degradation
Organism: Caldanaerobius polysaccharolyticus
Genome: NZ_KE386494.1, 723442-739979
Loci: CALPO_RS0104485-CALPO_RS0104540
Evidence: enzyme activity assay, substrate binding assay, isothermal titration calorimetry
PMID: 28710263
CAZyme families: GH127,GH146,GH27,GH43_4,GH51_1
Paper: Enzymatic Mechanism for Arabinan Degradation and Transport in the Thermophilic Bacterium Caldanaerobius polysaccharolyticus. 28710263, Appl Environ Microbiol. 2017 Aug 31;83(18):e00794-17. doi: 10.1128/AEM.00794-17. Print 2017 Sep 15.

The plant cell wall polysaccharide arabinan provides an important supply of arabinose, and unraveling arabinan-degrading strategies by microbes is important for understanding its use as a source of energy. Here, we explored the arabinan-degrading enzymes in the thermophilic bacterium Caldanaerobius polysaccharolyticus and identified a gene cluster encoding two glycoside hydrolase (GH) family 51 alpha-l-arabinofuranosidases (CpAbf51A, CpAbf51B), a GH43 endoarabinanase (CpAbn43A), a GH27 beta-l-arabinopyranosidase (CpAbp27A), and two GH127 beta-l-arabinofuranosidases (CpAbf127A, CpAbf127B). The genes were expressed as recombinant proteins, and the functions of the purified proteins were determined with para-nitrophenyl (pNP)-linked sugars and naturally occurring pectin structural elements as the substrates. The results demonstrated that CpAbn43A is an endoarabinanase while CpAbf51A and CpAbf51B are alpha-l-arabinofuranosidases that exhibit diverse substrate specificities, cleaving alpha-1,2, alpha-1,3, and alpha-1,5 linkages of purified arabinan-oligosaccharides. Furthermore, both CpAbf127A and CpAbf127B cleaved beta-arabinofuranose residues in complex arabinan side chains, thus providing evidence of the function of this family of enzymes on such polysaccharides. The optimal temperatures of the enzymes ranged between 60 degrees C and 75 degrees C, and CpAbf43A and CpAbf51A worked synergistically to release arabinose from branched and debranched arabinan. Furthermore, the hydrolytic activity on branched arabinan oligosaccharides and degradation of pectic substrates by the endoarabinanase and l-arabinofuranosidases suggested a microbe equipped with diverse activities to degrade complex arabinan in the environment. Based on our functional analyses of the genes in the arabinan degradation cluster and the substrate-binding studies on a component of the cognate transporter system, we propose a model for arabinan degradation and transport by C. polysaccharolyticusIMPORTANCE Genomic DNA sequencing and bioinformatic analysis allowed the identification of a gene cluster encoding several proteins predicted to function in arabinan degradation and transport in C. polysaccharolyticus The analysis of the recombinant proteins yielded detailed insights into the putative arabinan metabolism of this thermophilic bacterium. The use of various branched arabinan oligosaccharides provided a detailed understanding of the substrate specificities of the enzymes and allowed assignment of two new GH127 polypeptides as beta-l-arabinofuranosidases able to degrade pectic substrates, thus expanding our knowledge of this rare group of glycoside hydrolases. In addition, the enzymes showed synergistic effects for the degradation of arabinans at elevated temperatures. The enzymes characterized from the gene cluster are, therefore, of utility for arabinose production in both the biofuel and food industries.

Genes in order:

CALPO_RS0104485, 1-1041 (+): signal transduction protein, SBP_bac_3
CALPO_RS0104490, 1065-1904 (+): transporter, TC 3.A.1.16.2
CALPO_RS0104495, 1837-2610 (+): transporter, TC 3.A.1.17.2
CALPO_RS0104500, 2615-4024 (-): CAZyme, GH43_4
CALPO_RS0104505, 4050-6005 (-): CAZyme, GH127
CALPO_RS0104510, 6092-7603 (-): CAZyme, GH51_1
CALPO_RS0104515, 7606-8877 (-): CAZyme, GH27
CALPO_RS0104520, 8927-10405 (-): CAZyme, GH51_1
CALPO_RS0104525, 10842-11744 (-): transporter, TC 3.A.1.1.10
CALPO_RS0104530, 11797-12741 (-): transporter, TC 3.A.1.1.10
CALPO_RS0104535, 12832-14430 (-): transporter, TC 3.A.1.1.10
CALPO_RS0104540, 14691-16538 (-): CAZyme, GH146